Causal activity model. Organism: Homo sapiens.

1. glucuronosyltransferase activity, enabled by LARGE1 [PMID 22223806]
   input: DAG1 [PMID 21987822]
   occurs in: Golgi apparatus [PMID 25279699]
   part of: protein O-linked glycosylation via mannose [PMID 22223806]
   provides input for step 2 (HSPG2 molecular adaptor activity) [PMID 22223806]

2. molecular adaptor activity, enabled by HSPG2 [GO_REF:0000024]
   input: DAG1 [GO_REF:0000024]; COLQ [PMID 14702351]
   occurs in: neuromuscular junction [PMID 14702351]
   part of: protein localization to synapse (part of negative regulation of synaptic transmission, cholinergic) [GO_REF:0000024]
   directly positively regulates (+) step 3 (COLQ molecular adaptor activity) [GO_REF:0000024]

3. molecular adaptor activity, enabled by COLQ [PMID 14702351]
   input: HSPG2 [PMID 14702351]; ACHE [PMID 15526038]
   occurs in: neuromuscular junction [PMID 14702351]
   part of: protein localization to synapse (part of negative regulation of synaptic transmission, cholinergic) [PMID 14702351]
   is constitutively upstream of step 4 (ACHE acetylcholinesterase activity) [PMID 14702351]

4. acetylcholinesterase activity, enabled by ACHE [PMID 1517212]
   occurs in: neuromuscular junction [PMID 14702351]
   part of: acetylcholine catabolic process in synaptic cleft (part of negative regulation of synaptic transmission, cholinergic) [PMID 1517212]

Gene products: ACHE, COLQ, DAG1, HSPG2, LARGE1

Model: Perlecan interaction with post-translationally modified dystroglycan is required for acetylcholinesterase localization and accumulation at the neuromuscular junction(Human)